Acetyl-CoA biosynthesis in Pasteurella multocida (strain Pm70)

Class: Metabolic intermediate biosynthesis

Sub-pathway: acetyl-CoA from acetate
Step 1 of 2: Acetate kinase, gene ackA (PM0704), UniProt P57866, EC 2.7.2.1
  acetate + ATP = acetyl phosphate + ADP [RHEA:11352]
  Cofactors: Mg(2+), Mn(2+)
  Location: Cytoplasm
  Evidence for the pathway: by sequence model
